A compound

## Properties
* Formula: C6H6O2
* Exact mass: 110.0368
* Mol weight: 110.1106

Name of this compound: 5-Methyl-2-furaldehyde
KEGG compound C11115
Also called: 5-Methyl-2-furfural

## Cross-references
* CAS: 620-02-0
* PubChem: 13297
* ChEBI: 2091
* NIKKAJI: J37.047I
